4alpha-methyl-5alpha-cholesta-8-en-3-one (cpd25362) in ModelSEED biochemistry

formula C28H46O, charge 0, mass 398.0; SMILES CC(C)CCC[C@@H](C)[C@H]1CC[C@H]2C3=C(CC[C@]12C)[C@@]1(C)CCC(=O)[C@@H](C)[C@@H]1CC3; InChIKey SDZUXFFGOQZLPK-SINUOACOSA-N

Synonyms: (4alpha,5alpha)-4-methylcholest-8-en-3-one; 4alpha-methyl-5alpha-cholest-8-en-3-one

MetaCyc CPD-8614; ChEBI 87050

Formed in:
- 4alpha-carboxy-4beta-methyl-5alpha-cholesta-8-en-3beta-ol + NAD-P-OR-NOP <=> CO2 + 4alpha-methyl-5alpha-cholesta-8-en-3-one + NADH-P-OR-NOP (rxn26837, EC 1.1.1.170)
- NADP + 4alpha-carboxy-4beta-methyl-5alpha-cholesta-8-en-3beta-ol <=> NADPH + CO2 + 4alpha-methyl-5alpha-cholesta-8-en-3-one (rxn37479, EC 1.1.1.170)
- NAD + 4alpha-carboxy-4beta-methyl-5alpha-cholesta-8-en-3beta-ol <=> NADH + CO2 + 4alpha-methyl-5alpha-cholesta-8-en-3-one (rxn37480, EC 1.1.1.170)
- NAD-P-OR-NOP + 4beta-carboxy-4alpha-methyl-5alpha-cholesta-8-en-3beta-ol <=> CO2 + 4alpha-methyl-5alpha-cholesta-8-en-3-one + NADH-P-OR-NOP (rxn59959)
Consumed in:
- NADPH + H+ + 4alpha-methyl-5alpha-cholesta-8-en-3-one <=> NADP + 4alpha-methyl-cholesta-8-enol (rxn26846, EC 1.1.1.270)